Organisms with evidence: not recorded in this copy
Source: MetaCyc
The source copy stores no step order; order and directions below are inferred from shared metabolites.

Reactions in order:
1. puerarin + 3-dehydro-D-glucopyranose => 3''-dehydropuerarin + D-glucopyranose
   enzyme: puerarin 3-dehydrogenase, gene not recorded
2. 3''-dehydropuerarin => (2R,3R)-3,5-dihydroxy-2-(hydroxymethyl)-2,3-dihydropyran-4-one + daidzein (EC 4.1.99.-)
   enzyme: 3"-dehydropuerarin lyase, gene not recorded

The pathway described above is: puerarin degradation

Identifier: PWY-8445
Pathway class: Flavonoid Degradation
Expected taxonomic range: Bacteria
